Acyl-coenzyme A synthetase ACSM4, mitochondrial (gene ACSM4, UniProt P0C7M7, HMDBP09123, locus 12p13.31); also called Acyl-CoA synthetase medium-chain family member 4

Organism: Homo sapiens
EC: 6.2.1.2
Location: Mitochondrion matrix
General function: Involved in catalytic activity
Specific function: Has medium-chain fatty acid:CoA ligase activity with broad substrate specificity (in vitro). Acts on acids from C(4) to C(11) and on the corresponding 3-hydroxy- and 2,3- or 3,4-unsaturated acids (in vitro) (By similarity).
Domains: AMP-binding (PF00501)

Reactions
reaction R01176 (experimental data)

Pathways
Butanoate metabolism (map00650)

Associated metabolites
Magnesium; Manganese; Palmityl-CoA; Heptadecanoyl CoA; Stearoyl-CoA; Eicosanoyl-CoA; Acetyl-CoA; Propionyl-CoA; Butyryl-CoA; Pentanoyl-CoA; Heptanoyl-CoA; Octanoyl-CoA; Nonanoyl-CoA; Decanoyl-CoA (n-C10:0CoA); Undecanoyl-CoA; Lauroyl-CoA; Tetracosanoyl-CoA; Crotonoyl-CoA; Glutaconyl-CoA; trans-2-Hexenoyl-CoA; (2E)-Octenoyl-CoA; (2E)-Decenoyl-CoA; (2E)-Tetradecenoyl-CoA; 3Z-dodecenoyl-CoA; (2E)-Dodecenoyl-CoA; Isobutyryl-CoA; 2-Methylhexanoyl-CoA; Isovaleryl-CoA; Pristanoyl-CoA; Butyric acid; Valeric acid; Caproic acid; Heptanoic acid; Pelargonic acid; Undecanoic acid; 2-Methylbutyryl-CoA; Acrylyl-CoA; (2E)-Hexadecenoyl-CoA; trans-Octadec-2-enoyl-CoA; Hexanoyl-CoA; Adenosine triphosphate; Coenzyme A; Adenosine monophosphate; Pyrophosphate

Gene Ontology
Biological process: fatty acid metabolic process; acyl-CoA metabolic process
Cellular component: mitochondrial matrix
Function: catalytic activity
Molecular function: metal ion binding; ATP binding; butyrate-CoA ligase activity; fatty-acyl-CoA synthase activity
Process: metabolic process

References
PMID 19369195, PMID 16541075, PMID 17762044